Slc1a5 (MGI:MGI:105305)
GO-CAM causal activity model. Organism: Mus musculus.

Annotated activities:
- Slc1a5 has neutral L-amino acid transmembrane transporter activity [PMID 10933718]